Module: Galacturonate degradation, fungi, galacturonate => glycerol
KEGG module M00630
Class: Pathway modules > Carbohydrate metabolism > Other carbohydrate metabolism

## Reaction steps
Step 1: D-Galacturonate => L-Galactonate. L-Galactonate + NADP+ <=> D-Galacturonate + NADPH + H+ (R07676, EC 1.1.1.365, 1.1.1.-); catalysed by D-galacturonate reductase (GAAA, K18106), D-galacturonate reductase (gar1, K19634). Alternatively: L-Galactonate + NAD+ <=> D-Galacturonate + NADH + H+ (R10565, EC 1.1.1.-); catalysed by D-galacturonate reductase (GAAA, K18106).
Step 2: L-Galactonate => 2-Dehydro-3-deoxy-L-galactonate. L-Galactonate <=> 2-Dehydro-3-deoxy-L-galactonate + H2O (R10532, EC 4.2.1.146); catalysed by L-galactonate dehydratase (GAAB, LGD1, K18102).
Step 3: 2-Dehydro-3-deoxy-L-galactonate => L-Glyceraldehyde. 2-Dehydro-3-deoxy-L-galactonate <=> Pyruvate + L-Glyceraldehyde (R10550, EC 4.1.2.54); catalysed by L-threo-3-deoxy-hexylosonate aldolase (GAAC, LGA1, K18103).
Step 4: L-Glyceraldehyde => Glycerol. L-Glyceraldehyde + NADPH + H+ <=> Glycerol + NADP+ (R10563, EC 1.1.1.372); catalysed by L-glyceraldehyde reductase (GAAD, K18107).

## Required orthologs, block by block
Step 1: D-galacturonate reductase (GAAA, K18106) or D-galacturonate reductase (gar1, K19634)
Step 2: L-galactonate dehydratase (GAAB, LGD1, K18102)
Step 3: L-threo-3-deoxy-hexylosonate aldolase (GAAC, LGA1, K18103)
Step 4: L-glyceraldehyde reductase (GAAD, K18107)

## Logical definition
(K18106,K19634) K18102 K18103 K18107

## Pathways
Pentose and glucuronate interconversions (map00040)
Metabolic pathways (map01100)
Microbial metabolism in diverse environments (map01120)

## References
Martens-Uzunova ES and Schaap PJ. An evolutionary conserved d-galacturonic acid metabolic pathway operates across filamentous fungi capable of pectin degradation. Fungal Genet Biol 45:1449-57 (2008) doi:10.1016/j.fgb.2008.08.002
